Organisms with evidence: Glycine max, Vitis vinifera, Zea mays, Manihot esculenta, Arabidopsis thaliana
Source: PlantCyc 17.0

Reactions in order:
1. L-phenylalanine => trans-cinnamate + ammonium (EC 4.3.1.25, 4.3.1.24)
   enzyme: phenylalanine ammonia lyase [Arabidopsis thaliana], encoded by PAL1 (AT2G37040); evidence: PMID 7888622
2. trans-cinnamate + dioxygen + a reduced [NADPH-hemoprotein reductase] => 4-coumarate + H2O + an oxidized [NADPH-hemoprotein reductase] (EC 1.14.14.91)
   enzyme: cinnamate 4-hydroxylase [Arabidopsis thaliana], encoded by ATC4H (AT2G30490); located in endoplasmic reticulum; evidence: PMID 9085571. Note: The cDNA encoding cinnamate-4-hydroxylase (C4H - CYP73A5) was isolated from Arabidopsis thaliana and recombinantly expressed in insect cells, and its function demonstrated. The enzyme is encoded by a single-copy gene and appears to be coordinatedly expressed with other genes coding for enzymes such as phenylalanin-ammonium-lyase (PAL) and cinnamoyl-ligases (4CL).

Genes (2): PAL1, ATC4H

This is the pathway phenylpropanoid biosynthesis, initial reactions

Identifier: PWY1F-467
Pathway class: Cinnamate Biosynthesis
Part of: superpathway of scopolin and esculin biosynthesis
Linked pathways: 4-coumarate -> free phenylpropanoid acid biosynthesis -> monolignol biosynthesis -> flavonoid biosynthesis
References: PMID 7197898, 18173847, 15145789, 15276452, 9449848, 9235908

Summary:
The enzyme catalyzing the reaction from phenylalanin to trans-cinnamate, i.e. phenylalanine ammonia-lyase (PAL) has been characterized in Arabidopsis thaliana [PMID 15276452]. The next step is catalyzed by a cytochrome P450 dependent monooxygenase, i.e. cinnamate-4-hydroxylase that has been found together with its corresponding reductase in Arabidopsis. Its molecular function has been confirmed as recombinant proteins in yeast [PMID 9449848] [PMID 9235908]. Coumarate is a branching compound that gives rise to a variety of secondary compounds such as flavonoids, stilbenes and lignin.
